Reaction: beta-D-galactose + H(+) + ATP = ADP + D-Allose 6-phosphate
Mass and charge balanced.

The same reaction in each source database:
- ModelSEED: ATP + beta D-Galactose = ADP + H+ + D-Hexose 6-phosphate

Names: Hexokinase; Glucokinase; HEXOKINASE-RXN.c.chlamyexp.GALACTOSE; Hexokinase type IV; hexokinase
EC numbers: 2.7.1.1 (hexokinase)
Source identifiers: ModelSEED rxn38883
MetaNetX MNXR182586
